ZSCAN16-AS1 (Homo sapiens): relations recorded in Comparative Toxicogenomics Database
Pathway Commons computed the links between genes from records about chemicals. Many just mean that two genes share a chemical or a treatment in the cited papers.

ZSCAN16-AS1 has its expression controlled by NOG [PMID 27188386].
ZSCAN16-AS1 is affected by acrylamide [PMID 32763439]; bisphenol A [PMID 31715268]; butanal [PMID 26079696]; dorsomorphin [PMID 27188386]; entinostat [PMID 26272509, 27188386]; methylmercury chloride [PMID 34089799]; panobinostat [PMID 26272509, 27188386]; pentanal [PMID 26079696]; tris(2-butoxyethyl) phosphate [PMID 29024780]; valproic acid [PMID 26272509, 27188386, 28001369].